Reactions and enzymes of one metabolic pathway
- no enzyme assigned: tetrathionate = sulfur(0) + trithionate
   note: natural substrates
   ids: MetaCyc RXN-8362
Gene names in square brackets are Swiss-Prot proteins with that EC number.

Pathway: tetrathionate reductiuon II (to trithionate) (MetaCyc pathway; reactions matched in BKMS-react)